Organism: Brucella suis (strain ATCC 23445 / NCTC 10510)

Regulator: HTH-type transcriptional regulator BetI, gene betI (BSUIS_A0582), UniProt B0CKN5
  Function: Repressor involved in the biosynthesis of the osmoprotectant glycine betaine. It represses transcription of the choline transporter BetT and the genes of BetAB involved in the synthesis of glycine betaine (By similarity).

Sub-pathway: betaine aldehyde from choline (cytochrome c reductase route)
Step 1 of 1: Oxygen-dependent choline dehydrogenase, gene betA (BSUIS_A0581), UniProt B0CKN4, EC 1.1.99.1, 1.2.1.8
  choline + A = betaine aldehyde + AH2 [RHEA:17433]
  betaine aldehyde + NAD(+) + H2O = glycine betaine + NADH + 2 H(+) [RHEA:15305]
  Cofactors: FAD
  Function: Involved in the biosynthesis of the osmoprotectant glycine betaine. Catalyzes the oxidation of choline to betaine aldehyde and betaine aldehyde to glycine betaine at the same rate.
  Evidence for the pathway: by sequence model

Sub-pathway: betaine from betaine aldehyde
Step 1 of 1: Betaine aldehyde dehydrogenase, gene betB (BSUIS_A0580), UniProt B0CKN3, EC 1.2.1.8
  betaine aldehyde + NAD(+) + H2O => glycine betaine + NADH + 2 H(+) [RHEA:15305]
  Cofactors: K(+)
  Evidence for the pathway: by sequence model

Pathway: betaine biosynthesis via choline pathway (amine and polyamine biosynthesis) in Brucella suis (strain ATCC 23445 / NCTC 10510).
